A compound

Properties:
Formula: C27H30O16
Exact mass: 610.1534
Mol weight: 610.52

Reactions:
Quercitrin + UDP-glucose <=> this compound + UDP (R09804, EC 2.4.1.-)

Pathways:
Flavone and flavonol biosynthesis (map00944)

Classification:
Lipids > PK  Polyketides > PK12 Flavonoids > PK1211 Flavones and Flavonols

The compound described above: Quercetin 3-O-rhamnoside 7-O-glucoside
KEGG compound C19796

Cross-references:
PubChem: 135626263
LIPIDMAPS: LMPK12112199
